Organism: Mus musculus

Receptors in cell-cell communication lists:
Cd9 (CD9 antigen): listed by CellTalkDB, LIANA mouse consensus; PMID 24671880, 22054237
Izumo1r (Sperm-egg fusion protein Juno): listed by CellTalkDB, ConnectomeDB2025; inferred from the human pair; PMID 27416963, 27309808, 30517645

Ligand: Izumo1
Protein name: Izumo sperm-egg fusion protein 1